One subsystem of iEC1356_Bl21DE3, a genome-scale metabolic model of Escherichia coli BL21(DE3): 14 reactions and 22 genes.
The model file names no subsystems; reactions are grouped by the subsystem or pathway that their identifiers have in BiGG, VMH, KEGG or MetaCyc, so a group may be only a fragment of its pathway.

1. Fumarase, EC 4.2.1.2
   Fumarate + H2O <=> L-Malate  (cytosol)
   Genes: ECD_RS08300 or ECD_RS21020 or ECD_RS08295
   Rhea 12463, 12461; KEGG R01082; MetaNetX MNXR99705

2. Malate dehydrogenase, EC 1.1.1.37, 1.1.1.299
   L-Malate + NAD+ <=> H+ + NADH + Oxaloacetate  (cytosol)
   Genes: ECD_RS16115
   Rhea 21432, 21433; KEGG R00342; MetaNetX MNXR101439

3. Citrate synthase, EC 2.3.3.16, 2.3.3.1, 2.3.3.3
   Acetyl-CoA + H2O + Oxaloacetate => Citrate + CoA + H+  (cytosol)
   Genes: ECD_RS03490
   Rhea 16847, 16846; KEGG R00351; MetaNetX MNXR96920

4. Aconitase (half-reaction A, Citrate hydro-lyase), EC 4.2.1.3
   Citrate <=> Cis-Aconitate + H2O  (cytosol)
   Genes: ECD_RS00615 or ECD_RS06695
   Rhea 10230, 10229; KEGG R01325; MetaNetX MNXR95386

5. Aconitase (half-reaction B, Isocitrate hydro-lyase), EC 4.2.1.3
   Cis-Aconitate + H2O <=> Isocitrate  (cytosol)
   Genes: ECD_RS00615 or ECD_RS06695
   Rhea 22145, 22144; KEGG R01900; MetaNetX MNXR95387

6. Isocitrate dehydrogenase (NADP), EC 1.1.1.42
   Isocitrate + NADP+ <=> 2-Oxoglutarate + CO2 + NADPH  (cytosol)
   Genes: ECD_RS06035
   Rhea 19629, 19630; KEGG R00267; MetaNetX MNXR100781

7. 2-Oxogluterate dehydrogenase, EC 1.2.1.52, 2.3.1.61, 1.8.1.4, 1.2.4.2
   2-Oxoglutarate + CoA + NAD+ => CO2 + NADH + Succinyl-CoA  (cytosol)
   Genes: ECD_RS00605 and ECD_RS03525 and ECD_RS03530
   Rhea 27789, 27788; KEGG R08549; MetaNetX MNXR95655

8. Succinyl-CoA synthetase (ADP-forming), EC 6.2.1.5
   ATP + CoA + Succinate <=> ADP + Phosphate + Succinyl-CoA  (cytosol)
   Genes: ECD_RS03535 and ECD_RS03540
   Rhea 17664, 17663; KEGG R00405; MetaNetX MNXR104635

9. Citrate lyase, EC 4.1.3.6
   Citrate => Acetate + Oxaloacetate  (cytosol)
   Genes: (ECD_RS02950 and ECD_RS02955 and ECD_RS02960) and ECD_RS02945
   Rhea 10763, 10762; KEGG R00362; MetaNetX MNXR96731

10. Malate oxidase, EC 1.1.5.4
   L-Malate + O2 <=> Hydrogen peroxide + Oxaloacetate  (cytosol)
   Rhea 10513, 10512; KEGG R00360; MetaNetX MNXR101715

11. Malate dehydrogenase (ubiquinone 8 as acceptor)
   L-Malate + Ubiquinone-8 => Oxaloacetate + Ubiquinol-8  (cytosol)
   Genes: ECD_RS11095
   Rhea 29084, 29086; MetaNetX MNXR101440

12. Malate dehydrogenase (menaquinone 8 as acceptor)
   L-Malate + Menaquinone 8 => Menaquinol 8 + Oxaloacetate  (cytosol)
   Genes: ECD_RS11095
   Rhea 29090, 29089; MetaNetX MNXR101441

13. Fumarate reductase
   Fumarate + Menaquinol 8 => Menaquinone 8 + Succinate  (cytosol)
   Genes: ECD_RS21185 and ECD_RS21190 and ECD_RS21195 and ECD_RS21200
   Rhea 29216, 29215; MetaNetX MNXR99637

14. Fumarate reductase, EC 1.3.99.1
   2-Demethylmenaquinol 8 + Fumarate => 2-Demethylmenaquinone 8 + Succinate  (cytosol)
   Genes: ECD_RS21185 and ECD_RS21190 and ECD_RS21195 and ECD_RS21200
   MetaNetX MNXR99639

Subsystem: Citric Acid Cycle